MNXR203267: reaction in the MetaNetX namespace

Reaction: (S,S)-drim-8-en-11-yl phosphate (MNXM1114820) + H(+) (MNXM1) + phosphate (MNXM9) = (S,S)-drim-8-en-11-yl diphosphate (MNXM1411851) + H2O (WATER)
Mass and charge balanced.

The same reaction in each source database:
- Rhea 80983: (S,S)-drim-8-en-11-yl diphosphate + H2O = (S,S)-drim-8-en-11-yl phosphate + phosphate + H(+)
